MNXR206753: reaction in the MetaNetX namespace

Reaction: NADH (MNXM10) + 16,18-oxo-18-CoA-dinor-LTE4 (MNXM1560434) + H(+) (MNXM1) = 16(S)-hydroxy-18-oxo-18-CoA-LTE4 (MNXM1560436) + NAD(+) (MNXM8)
Mass and charge balanced.
Compounds:
- NADH (MNXM10; chebi:57945), C21H27N7O14P2, charge -2, SMILES NC(=O)C1=CN([C@@H]2O[C@H](COP(=O)([O-])OP(=O)([O-])OC[C@H]3O[C@@H](N4C=NC5=C4N=CN=C5N)[C@H](O)[C@@H]3O)[C@@H](O)[C@H]2O)C=CC1
- 16,18-oxo-18-CoA-dinor-LTE4 (MNXM1560434; vmhM:CE6198), C42H60N8O23P3S2, charge -5, SMILES CC(C)(COP(=O)(O)OP(=O)(O)OC[C@H]1O[C@@H](N2C=NC3=C(N)N=CN=C32)[C@@H](O)[C@H]1OP(=O)([O-])O)C(O)C([O-])=NCCC([O-])=NCCSC(=O)CC(=O)CCC/C=C\C=C/C=C/[C@@H](SC[C@@H](N)C(=O)[O-])[C@@H](O)CCCC(=O)[O-]
- H(+) (MNXM1; mnx:PROTON), H, charge 1, SMILES [H+]
- 16(S)-hydroxy-18-oxo-18-CoA-LTE4 (MNXM1560436; vmhM:CE6226), C42H62N8O23P3S2, charge -5, SMILES CC(C)(COP(=O)(O)OP(=O)(O)OC[C@H]1O[C@@H](N2C=NC3=C(N)N=CN=C32)[C@@H](O)[C@H]1OP(=O)([O-])O)C(O)C([O-])=NCCC([O-])=NCCSC(=O)C[C@@H](O)CCC/C=C\C=C/C=C/[C@@H](SC[C@@H](N)C(=O)[O-])[C@@H](O)CCCC(=O)[O-]
- NAD(+) (MNXM8; chebi:57540), C21H26N7O14P2, charge -1, SMILES NC(=O)C1=CC=C[N+]([C@@H]2O[C@H](COP(=O)([O-])OP(=O)([O-])OC[C@H]3O[C@@H](N4C=NC5=C4N=CN=C5N)[C@H](O)[C@@H]3O)[C@@H](O)[C@H]2O)=C1

The same reaction in each source database:
- VMH RE3573X: h + Nicotinamide adenine dinucleotide - reduced + 16,18-oxo-18-CoA-dinor-LTE4 => Nicotinamide adenine dinucleotide + 16(S)-hydroxy-18-oxo-18-CoA-LTE4
